ncr-2, Protein NCR-2 (Caenorhabditis elegans)

Lipid-related gene in the LIPID MAPS Proteome Database (LMP007862). Gene ID 176165. UniProt P34389.

Synonyms: CELE_F09G8.4
Alternate names: Protein NCR-2
Disruption Phenotype: Both ncr-1 single mutant and ncr-1 and ncr-2 double mutants exhibit slow embryonic and larval development, and hyperactive egg-laying behavior (egg-laying constitutive (egl-c) phenotype). Ncr-1 and ncr-2 double mutants inappropriately and transiently form dauer larvae under favorable conditions (dauer- constitutive (daf-c) phenotype). {ECO:0000269 PubMed:10801441}.
Function: Involved in the uptake or utilization of cholesterol. Ncr-1 and ncr-2 act redundantly to prevent dauer larva formation under favorable growth conditions, and are required for the normal functioning of ADF, ASI and ASG neurons. {ECO:0000269 PubMed:10801441}.
Similarity: Belongs to the patched family. {ECO:0000305}.
Similarity: Contains 1 SSD (sterol-sensing) domain. {ECO:0000255 PROSITE-ProRule:PRU00199}.
Subcellular Location: Membrane {ECO:0000305}; Multi-pass membrane protein {ECO:0000305}.
Reactome pathways: Lipid digestion, mobilization, and transport; Metabolism; Metabolism of lipids and lipoproteins; Trafficking of dietary sterols
GO function: hedgehog receptor activity (IEA)
GO process: cholesterol homeostasis (IGI); cholesterol transport (IGI); dauer larval development (IGI); vulval development (IGI)
GO component: integral component of membrane (IEA)
Domains: Patched; Sterol-sensing domain